A KEGG ortholog group

## Functional classification
KEGG Orthology (KO) > Brite Hierarchies > Protein families: signaling and cellular processes > Domain-containing proteins not elsewhere classified
Domain-containing proteins not elsewhere classified > C1q domain-containing proteins > CBLN / gliacolin group proteins

Name of this ortholog: complement C1q tumor necrosis factor-related protein 1/6/8
KEGG ortholog K19470
Symbol: C1QTNF1_6_8

## Genes in model organisms
Homo sapiens (human): C1QTNF1, C1QTNF6, C1QTNF8
Mus musculus (house mouse): C1qtnf1, C1qtnf6
Rattus norvegicus (rat): C1qtnf1, C1qtnf6
Danio rerio (zebrafish): c1qtnf1, c1qtnf6a, c1qtnf6b

## References
Takeuchi T et al. Expression of a secretory protein C1qTNF6, a C1qTNF family member, in hepatocellular carcinoma. Anal Cell Pathol (Amst) 34:113-21 (2011) doi:10.3233/ACP-2011-009
Innamorati G et al. An intracellular role for the C1q-globular domain. Cell Signal 18:761-70 (2006) doi:10.1016/j.cellsig.2005.11.004
Peterson JM et al. CTRP8 and CTRP9B are novel proteins that hetero-oligomerize with C1q/TNF family members. Biochem Biophys Res Commun 388:360-5 (2009) doi:10.1016/j.bbrc.2009.08.014
